PRKAG2 (protein kinase, AMP-activated, gamma 2 non-catalytic subunit)
Signalling relations curated in SPIKE. Organism: Homo sapiens.

Member of: AMPK (complex); AMPK heterotrimer (inactive) (complex)
Upstream: ATM regulates (effect not stated) PRKAG2 by phosphorylation [Matsuoka 2007, PMID 17525332]
Interacts with: PRKAG1 (IP) [PMID 16189514]